Caption: The effect of CX3CL1/CX3CR1 in Alzheimer's disease (AD). CX3CL1 binds to CX3CR1 which is its sole receptor and mainly expressed by microglia: (1) regulating introduction of inflammation cytokine (TNF-α, IL-1β, IL-6, NO, etc.) and reducing neuroinflammation in AD; (2) negatively modulating the function of AMPAR and NR2B, increasing GLT activity through the mechanism dependent on A1R, and then decreasing the neurotoxicity induced by Glu; (3) stimulating the release of adenosine; adenosine then activates A2AR and promotes synaptic facilitation by NMDAR-dependent pathway and simultaneity activates A3R and induces synaptic inhibition by Ca2+-dependent pathway. TNF-α: tumor necrosis factor-alpha; IL-1β: interleukin-1β; IL-6: interleukin-6; NO: nitric oxide; A1R: adenosine 1 receptor; A2AR: adenosine A2a receptor; A3R: adenosine 3 receptor; GLT: glutamate transporter; LTP: long-term potentiation; CREB: cyclic adenosine monophosphate response element-binding protein; BNDF: brain-derived neurotrophic factor.
Paper: CX3CL1/CX3CR1 in Alzheimer's Disease: A Target for Neuroprotection. Peiqing Chen, et al. Biomed Res Int. 2016;2016:8090918. PMC4939332, F1
Pathway figure: Effect of CX3CL1/CX3CR1 in Alzheimer's disease (AD)
